spoVAABCDEF-lysA
Bacillus subtilis 168, DBTBS 4.1

Genes; Synonyms; Direction; Genome position; function, COG ID and conserved groups, where given
spoVAA; -; 2442684..2443304
spoVAB; -; 2442269..2442694
spoVAC; -; 2441804..2442256; spoVAC-BAC
spoVAD; -; 2440775..2441791; spoVAD-BAC
spoVAE; -; 2438993..2439964
spoVAF; -; 2438372..2439853
lysA; -; 2436947..2438266; COG0019E; lysA-BAC
Operon evidence: integrational plasmids; Northern blotting; downstream gene is in the opposite direction
Reference: Fort P & Errington J (1985), Azevedo V, et al. (1993), BSORF, Genbank L09228
Comments: The integrational plasmids showed that at least spoVAA through spoVAE belong to the same operon. The coding regions of spoVAE and spoVAF overlap. No terminator was found between spoVAF and lysA (Genbank L09228). Azevedo et al. found a 2.3 kb transcript orginating about 1 kb upstream of the lysA start codon, suggesting that transcription of spoVA continues into the lysA gene. However, the BSORF database contains a transcript consisting of the spoVA genes only. The lysA gene is also transcribed monocistronically as a 1.3 kb transcript.
Binding factor
Regulation; Location; Absolute position; Binding seq.(cis-element); Experimental evidence
SigG; Promoter; -37:+21; 2443311..2443368; GATGAATGAGAACAAAATCGAACCACATACTACATATATAACCACCGAAAGATGGTGA
Moldover B, et al. (1991): PE Sun DX, et al. (1989): DB RG
SpoVT; Positive; ND; ND; ND
Bagyan I, et al. (1996): DB
Terminator sequence; Absolute position; Position from stop codon; Free energy [kcal/mol]
Downstream of
AGAAAGCGCCGATTTTTCGGCGCTTTTCTTATTTGAAT >>>>>>> <<<<<<<
lysA
